Pathway: 1,6-anhydro-N-acetylmuramate degradation
Organism: Vibrio vulnificus (strain CMCP6)

Class: Amino-sugar metabolism

Member: Anhydro-N-acetylmuramic acid kinase, gene anmK (VV1_0497), UniProt Q8DET7, EC 2.7.1.170
  1,6-anhydro-N-acetyl-beta-muramate + ATP + H2O = N-acetyl-D-muramate 6-phosphate + ADP + H(+) [RHEA:24952]
  Evidence for the pathway: by sequence model
Member: N-acetylmuramic acid 6-phosphate etherase, gene murQ (VV2_1141), UniProt Q8D4Z4, EC 4.2.1.126
  N-acetyl-D-muramate 6-phosphate + H2O = N-acetyl-D-glucosamine 6-phosphate + (R)-lactate [RHEA:26410]
  Function: Specifically catalyzes the cleavage of the D-lactyl ether substituent of MurNAc 6-phosphate, producing GlcNAc 6-phosphate and D-lactate. Together with AnmK, is also required for the utilization of anhydro-N-acetylmuramic acid (anhMurNAc) either imported from the medium or derived from its own cell wall murein, and thus plays a role in cell wall recycling.
  Evidence for the pathway: by sequence model
